Caption: β1-adrenergic receptors activate multiple pathways in striatal neurons. β1-adrenergic receptor stimulation induces canonical cAMP production and the activation of a receptor tyrosine kinase. Receptor tyrosine kinase activation leads to the stimulation of the Ras/Raf/MEK/MAPK/MSK signaling pathway, ultimately leading to rapid CREB phosphorylation. We note that receptor tyrosine kinases can be present on both the cellular and internal membranes.
Paper: β1-adrenergic receptors activate two distinct signaling pathways in striatal neurons. John Meitzen, et al. J Neurochem. ;116(6):984-995. PMC3078043, F5
Pathway figure: B1-adrenergic receptors activate multiple pathways in striatal neurons
